Source: MetaCyc pathway diagram

Processes:
1. (3R,4R)-3-(6-hydroxy-1,3-benzodioxol-5-yl)-3,4-dihydro-2H-chromene-4,7-diol => 7,2'-dihydroxy-4',5'-methylenedioxyisoflav-3-ene + H2O
   catalysed by: isoflavene synthase
2. H2O + 7,2'-dihydroxy-4',5'-methylenedioxyisoflav-3-ene => 7,2,2'-trihydroxy-4',5'-methylenedioxyisoflav-3-ene
3. 7,2,2'-trihydroxy-4',5'-methylenedioxyisoflav-3-ene + H+ + NADPH + O2 => H2O + (3R,4R)-7,2,4,2'-tetrahydroxy-4',5'-methylenedioxyisoflav-3-ene + NADP+
4. (3R,4R)-7,2,4,2'-tetrahydroxy-4',5'-methylenedioxyisoflav-3-ene => H2O + (+)-6a-hydroxymaackiain
5. (-)-maackiain => (+)-maackiain
6. H+ + (+)-maackiain + NADPH + O2 => H2O + (+)-6a-hydroxymaackiain + NADP+
   catalysed by: pterocarpan 6a-hydroxylase
7. SAM + (+)-6a-hydroxymaackiain => H+ + (+)-pisatin + SAH
   catalysed by: 6a-hydroxymaackiain-3-O-methyltransferase

The pathway described above is: (+)-pisatin biosynthesis

Identifier: PWY-2467
